S-adenosyl-L-methionine biosynthesis in Acinetobacter baumannii (strain AYE)

Class: Amino-acid biosynthesis

Sub-pathway: S-adenosyl-L-methionine from L-methionine
Step 1 of 1: S-adenosylmethionine synthase, gene metK (ABAYE2118), UniProt B0VC98, EC 2.5.1.6
  L-methionine + ATP + H2O = S-adenosyl-L-methionine + phosphate + diphosphate [RHEA:21080]
  Cofactors: Mg(2+), K(+)
  Location: Cytoplasm
  Function: Catalyzes the formation of S-adenosylmethionine (AdoMet) from methionine and ATP. The overall synthetic reaction is composed of two sequential steps, AdoMet formation and the subsequent tripolyphosphate hydrolysis which occurs prior to release of AdoMet from the enzyme.
  Evidence for the pathway: by sequence model
